(4S)-2,3-dehydro-leucocyanidin (cpd34190) in ModelSEED biochemistry

formula C15H11O7, charge -1, mass 304.256; SMILES [O-]C1=C(c2ccc(O)c(O)c2)Oc2cc(O)cc(O)c2[C@@H]1O; InChIKey YAAGNRWEJSZFLV-ZDUSSCGKSA-M

MetaCyc CPD-19726

Formed in:
- O2 + 2-Oxoglutarate + Resivit => H2O + CO2 + Succinate + H+ + (4S)-2,3-dehydro-leucocyanidin (rxn46943)
Consumed in:
- (4S)-2,3-dehydro-leucocyanidin <=> H2O + IdB 1027 (rxn48199)